Reactions recorded in ECMDB (Escherichia coli K-12 MG1655)

Propionyl-CoA + Chenodeoxycholoyl-CoA <=> Coenzyme A + 3alpha,7alpha-Dihydroxy-5beta-cholestanoyl-CoA (R04546)
UDP-2,3-Bis(3-hydroxytetradecanoyl)glucosamine + Water <=> Uridine 5'-monophosphate + 2,3-Bis(3-hydroxytetradecanoyl)-beta-D-glucosaminyl 1-phosphate (R04549)
UDP-2,3-Bis(3-hydroxytetradecanoyl)glucosamine + Acyl-carrier protein + (3R)-3-Hydroxytetradecanoyl-[acyl-carrier protein] <=> UDP-3-O-(3-Hydroxytetradecanoyl)-D-glucosamine + (3R)-3-Hydroxytetradecanoyl-[acyl-carrier protein] + Acyl-carrier protein (R04550)
Phosphoribulosylformimino-AICAR-P + L-Glutamine <=> D-Erythro-imidazole-glycerol-phosphate + AICAR + L-Glutamate (R04558)
N10-Formyl-THF + AICAR <=> Tetrahydrofolic acid + Phosphoribosyl formamidocarboxamide (R04560)
(3R)-3-Hydroxytetradecanoyl-[acyl-carrier protein] + NADP <=> 3-Oxotetradecanoyl-[acp] + NADPH + Hydrogen ion (R04566)
(3R)-3-Hydroxytetradecanoyl-[acyl-carrier protein] + Uridine diphosphate-N-acetylglucosamine <=> Acyl-carrier protein + UDP-3-O-(3-Hydroxymyristoyl)-N-acetylglucosamine (R04567)
(3R)-3-Hydroxytetradecanoyl-[acyl-carrier protein] <=> trans-Tetradec-2-enoyl-[acp] + Water (R04568)
Adenosine triphosphate + UDP-N-Acetylmuramoyl-L-alanyl-gamma-D-glutamyl-L-lysine + D-Alanyl-D-alanine <=> ADP + Phosphate + UDP-N-Acetylmuramoyl-L-alanyl-D-glutamyl-L-lysyl-D-alanyl-D-alanine (R04573)
Adenosine triphosphate + 5-Amino-1-(5-phospho-D-ribosyl)imidazole-4-carboxylate + L-Aspartic acid <=> ADP + Phosphate + SAICAR (R04591)
N1-(5-Phospho-a-D-ribosyl)-5,6-dimethylbenzimidazole + Water <=> N1-(alpha-D-ribosyl)-5,6-dimethyl-benzimidazole + Phosphate (R04594)
UDP-2,3-Bis(3-hydroxytetradecanoyl)glucosamine + 2,3-Bis(3-hydroxytetradecanoyl)-beta-D-glucosaminyl 1-phosphate <=> Uridine 5'-diphosphate + 2,3,2',3'-Tetrakis(3-hydroxytetradecanoyl)-D-glucosaminyl-1,6-beta-D-glucosamine 1-phosphate (R04606)
Adenosine triphosphate + UDP-N-Acetylmuramoyl-L-alanyl-D-glutamyl-meso-2,6-diaminoheptanedioate + D-Alanyl-D-alanine <=> ADP + Phosphate + UDP-N-Acetylmuramoyl-L-alanyl-D-glutamyl-6-carboxy-L-lysyl-D-alanyl-D-alanine (R04617)
Dihydroneopterin triphosphate + 3 Water <=> 7,8-Dihydroneopterin + 3 Phosphate (R04620)
Dihydroneopterin triphosphate + Water <=> 2,5-Diamino-6-(5'-triphosphoryl-3',4'-trihydroxy-2'-oxopentyl)-amino-4-oxopyrimidine (R04639)
Adenosine triphosphate + 2,3,2',3'-Tetrakis(3-hydroxytetradecanoyl)-D-glucosaminyl-1,6-beta-D-glucosamine 1-phosphate <=> ADP + 2,3,2'3'-Tetrakis(3-hydroxytetradecanoyl)-D-glucosaminyl-1,6-beta-D-glucosamine 1,4'-bisphosphate (R04657)
2,3,2'3'-Tetrakis(3-hydroxytetradecanoyl)-D-glucosaminyl-1,6-beta-D-glucosamine 1,4'-bisphosphate + CMP-3-Deoxy-D-manno-octulosonate + 2,3,2'3'-Tetrakis(beta-hydroxymyristoyl)-D-glucosaminyl-1,6-beta-D-glucosamine 1,4'-bisphosphate <=> KDO-lipid IV(A) + Cytidine monophosphate (R04658)
(S)-2-Acetolactate + Thiamine pyrophosphate <=> 2-(a-Hydroxyethyl)thiamine diphosphate + Pyruvic acid (R04672)
2-Ketobutyric acid + 2-(a-Hydroxyethyl)thiamine diphosphate <=> 2-Aceto-2-hydroxy-butyrate + Thiamine pyrophosphate (R04673)
Dodecanoyl-[acyl-carrier protein] + NAD <=> trans-Dodec-2-enoyl-[acp] + NADH + Hydrogen ion (R04724)
Dodecanoyl-[acyl-carrier protein] + Malonyl-[acyl-carrier protein] <=> 3-Oxotetradecanoyl-[acp] + Carbon dioxide + Acyl-carrier protein (R04726)
(S)-3-Hydroxyhexadecanoyl-CoA + NAD <=> 3-Oxohexadecanoyl-CoA + NADH + Hydrogen ion (R04737)
(S)-3-Hydroxytetradecanoyl-CoA + NAD <=> 3-Oxotetradecanoyl-CoA + NADH (R04739)
(S)-3-Hydroxydodecanoyl-CoA + NAD <=> 3-Oxododecanoyl-CoA + NADH + Hydrogen ion (R04741)
(S)-Hydroxyoctanoyl-CoA + NAD <=> 3-Oxooctanoyl-CoA + NADH + Hydrogen ion (R04745)
(S)-Hydroxyhexanoyl-CoA + NAD <=> 3-Oxohexanoyl-CoA + NADH + Hydrogen ion (R04748)
cis,cis-3,6-Dodecadienoyl-CoA <=> trans,cis-Lauro-2,6-dienoyl-CoA (R04756)
Adenosine triphosphate + Selenomethionine + Water <=> Phosphate + Pyrophosphate + Se-Adenosylselenomethionine (R04771)
Adenosine triphosphate + Selenomethionine + tRNA(Met) <=> Adenosine monophosphate + Pyrophosphate + Selenomethionyl-tRNA(Met) (R04773)
Adenosine triphosphate + beta-D-Fructose 6-phosphate <=> ADP + beta-D-Fructose 1,6-bisphosphate (R04779)
beta-D-Fructose 1,6-bisphosphate + Water <=> beta-D-Fructose 6-phosphate + Phosphate (R04780)
4-Carboxy-4-hydroxy-2-oxoadipate <=> 4-Carboxy-2-oxo-3-hexenedioate + Water (R04781)
3-Ketolactose + Water <=> 3-Keto-beta-D-galactose + b-D-Glucose (R04783)
Sulfatide + Water <=> Galactosylceramide + Sulfate (R04856)
S-Adenosylmethionine + DNA cytosine <=> S-Adenosylhomocysteine + DNA 5-methylcytosine (R04858)
O-Acetylserine + Thiosulfate + Thioredoxin + Hydrogen ion <=> L-Cysteine + Sulfite + Thioredoxin disulfide + Acetic acid (R04859)
Acyl-[acyl-carrier protein] + 2-Acyl-sn-glycero-3-phosphoethanolamine <=> Acyl-carrier protein + PE(14:0/14:0) (R04864)
3,4-Dihydroxyphenylglycol + NAD <=> 3,4-Dihydroxymandelaldehyde + NADH + Hydrogen ion (R04880)
Adenosine triphosphate + Adenylylselenate <=> ADP + 3'-Phosphoadenylylselenate (R04928)
Adenosine triphosphate + Selenate <=> Pyrophosphate + Adenylylselenate (R04929)
(5-L-Glutamyl)-peptide + Se-Methylselenocysteine <=> Peptide + gamma-Glutamyl-Se-methylselenocysteine (R04935)
Selenocystathionine + Water <=> Selenohomocysteine + Ammonia + Pyruvic acid (R04941)
O-Phosphorylhomoserine + Selenocysteine <=> Selenocystathionine + Phosphate (R04944)
o-acetyl-l-homoserine + Selenocysteine <=> Selenocystathionine + Acetic acid (R04945)
O-Succinyl-L-homoserine + Selenocysteine <=> Selenocystathionine + Succinic acid (R04946)
Cyanoglycoside + Water <=> Cyanohydrin + D-Glucose (R04949)
R-S-Cysteinylglycine + Water <=> S-Substituted L-cysteine + Glycine (R04951)
Butyryl-[acp] + Malonyl-[acyl-carrier protein] <=> 3-Oxohexanoyl-[acp] + Carbon dioxide + Acyl-carrier protein (R04952)
(R)-3-Hydroxyhexanoyl-[acp] + NADP <=> 3-Oxohexanoyl-[acp] + NADPH + Hydrogen ion (R04953)
(R)-3-Hydroxyhexanoyl-[acp] <=> trans-Hex-2-enoyl-[acp] + Water (R04954)
Hexanoyl-[acp] + NAD <=> trans-Hex-2-enoyl-[acp] + NADH + Hydrogen ion (R04955)
Hexanoyl-[acp] + Malonyl-[acyl-carrier protein] <=> 3-Oxooctanoyl-[acp] + Carbon dioxide + Acyl-carrier protein (R04957)
Octanoyl-[acp] + NAD <=> trans-Oct-2-enoyl-[acp] + NADH + Hydrogen ion (R04958)
Octanoyl-[acp] + Malonyl-[acyl-carrier protein] <=> 3-Oxodecanoyl-[acp] + Carbon dioxide + Acyl-carrier protein (R04960)
Decanoyl-[acp] + NAD <=> trans-Dec-2-enoyl-[acp] + NADH + Hydrogen ion (R04961)
Decanoyl-[acp] + Malonyl-[acyl-carrier protein] <=> 3-Oxododecanoyl-[acp] + Carbon dioxide + Acyl-carrier protein (R04963)
(R)-3-Hydroxydodecanoyl-[acp] + NADP <=> 3-Oxododecanoyl-[acp] + NADPH + Hydrogen ion (R04964)
(R)-3-Hydroxydodecanoyl-[acp] <=> trans-Dodec-2-enoyl-[acp] + Water (R04965)
Tetradecanoyl-[acp] + NAD <=> trans-Tetradec-2-enoyl-[acp] + NADH + Hydrogen ion (R04966)
Tetradecanoyl-[acp] + Malonyl-[acyl-carrier protein] <=> 3-Oxohexadecanoyl-[acp] + Carbon dioxide + Acyl-carrier protein (R04968)